Left side:
- L-aspartyl-tRNA(Asp): GENERIC:9678; reactive part 3'-O-adenylyl -L-aspartate group (CHEBI:78516)
- L-arginyl-tRNA(Arg): GENERIC:9673; reactive part 3'-(L-arginyl)adenylyl group (CHEBI:78513)
Right side:
- cyclo(L-arginyl-L-aspartyl) [cyclo(L-arginyl-L-aspartyl) zwitterion]: CHEBI:231489; formula C10H17N5O4, charge 0; SMILES NC(=[NH2+])NCCC[C@@H]1NC(=O)[C@H](CC(=O)[O-])NC1=O
- tRNA(Asp): GENERIC:9660; reactive part AMP 3'-end residue (CHEBI:78442)
- tRNA(Arg): GENERIC:9658; reactive part AMP 3'-end residue (CHEBI:78442)
- 2 x H(+) [hydron]: CHEBI:15378; formula H, charge 1; SMILES [H+]
Reaction SMILES (left to right): *P(=O)([O-])OC[C@H]1O[C@@H](N2C=NC3=C2N=CN=C3N)[C@H](O)[C@@H]1OC(=O)[C@@H]([NH3+])CC(=O)[O-].*P(=O)([O-])OC[C@H]1O[C@@H](N2C=NC3=C2N=CN=C3N)[C@H](O)[C@@H]1OC(=O)[C@@H]([NH3+])CCCNC(N)=[NH2+]>>NC(=[NH2+])NCCC[C@@H]1NC(=O)[C@H](CC(=O)[O-])NC1=O.*P(=O)([O-])OC[C@H]1O[C@@H](N2C=NC3=C(N)N=CN=C32)[C@H](O)[C@@H]1O.*P(=O)([O-])OC[C@H]1O[C@@H](N2C=NC3=C(N)N=CN=C32)[C@H](O)[C@@H]1O.[H+].[H+]
Status: approved, chemically balanced.

Enzymes curated in Swiss-Prot (1 proteins, 1 organisms):
- Penicillium thymicola: pthA, Arginine-containing cyclodipeptide synthase pthA (P9WEJ8; physiological direction left-to-right; experimental; PMID:36702957)

Literature: PMID:36702957

These participants make up RHEA:80415: L-aspartyl-tRNA(Asp) + L-arginyl-tRNA(Arg) = cyclo(L-arginyl-L-aspartyl) + tRNA(Asp) + tRNA(Arg) + 2 H(+)
